Sketch map was drawn to show how the miR-30c-5p/COTL1 pathway regulating breast cancer cell metastasis
Downregulation of microRNA-30c-5p was responsible for cell migration and tumor metastasis via COTL1-mediated microfilament arrangement in breast cancer. Bei Pei, et al. Gland Surg. 2020 Jun;9(3):747-758. PMC7347814, F6

A sketch map was drawn to show how the miR-30c-5p/COTL1 pathway regulating breast cancer cell metastasis. Important molecules and structures are indicated. In normal breast cells, miR-30c-5p inhibited COTL1 expression and kept cell migration to a normal level. When miR-30c-5p was downregulated, COTL1 expression was up regulated, and cell migration was enhanced.

Text mining of the figure suggests these Homo sapiens genes: COTL1
